1 reaction in ModelSEED biochemistry, ordered through shared intermediates.

1. R05548 (rxn03837): H2O + Paraoxon => H+ + PNP + Diethylphosphoric acid. EC 3.1.8.1

Name of this MetaCyc pathway: paraoxon degradation
Classes: Aromatic Compound Degradation; Degradation/Utilization/Assimilation